Pathway figure: KEGG pathway of 470 DEGs downregulated in the frontal cortex of AD identified by RNA-Seq data analysis
Paper: RNA-Seq Data Mining: Downregulation of NeuroD6 Serves as a Possible Biomarker for Alzheimer's Disease Brains. Jun-ichi Satoh, et al. Dis Markers. 2014;2014:123165. PMC4274867, Figure 1
Automatic matches of the figure's words to Homo sapiens gene names (unchecked): GHSR, CALCR, PTAFR, GIPR, MC2R, PRLHR, GCGR, MLNR, FSHR, LHCGR, LPA, TSHR, GPR78, SCTR, GRPR, LTB4R, OXTR, GHR, LEP, LEPR, TACR2, PRL, PRLR

Caption: KEGG pathway of 470 DEGs downregulated in the frontal cortex of AD identified by RNA-Seq data analysis. Entrez Gene IDs of 470 DEGs downregulated in the frontal cortex of AD identified by RNA-Seq data analysis of SRA060572 were imported into the Functional Annotation tool of DAVID. It extracted the most significant KEGG pathway termed “neuroactive ligand-receptor interaction” (hsa04080) relevant to the set of imported genes. Downregulated genes are colored yellow.
